iAM_Pf480: Biosynthesis of steroids: Terpenoid backbone synthesis
Organism: Plasmodium falciparum 3D7
1 reaction and 1 gene.
The model file names no subsystems; reactions are grouped by the subsystem or pathway that their identifiers have in BiGG, VMH, KEGG or MetaCyc, so a group may be only a fragment of its pathway.

1. 2-C-methyl-D-erythritol 4-phosphate cytidylyltransferase (CMS_h), EC 2.7.7.60
   2-C-methyl-D-erythritol 4-phosphate + CTP + H+ → 4-(cytidine 5'-diphospho)-2-C-methyl-D-erythritol + Diphosphate  (chloroplast)
   Genes: IspD [PF3D7_0106900]